CRHR1 (corticotropin releasing hormone receptor 1)
Signalling relations curated in SPIKE. Organism: Homo sapiens.

Member of: SECRETIN receptors (family)
Interacts with: CALM3 [PMID 15670850]